Organism: Listeria monocytogenes serotype 4b (strain F2365)

Sub-pathway: chorismate from D-erythrose 4-phosphate and phosphoenolpyruvate
Step 2 of 7: 3-dehydroquinate synthase, gene aroB (LMOf2365_1956), UniProt Q71Y88, EC 4.2.3.4
  7-phospho-2-dehydro-3-deoxy-D-arabino-heptonate = 3-dehydroquinate + phosphate [RHEA:21968]
  Cofactors: NAD(+), Co(2+), Zn(2+)
  Location: Cytoplasm
  Evidence for the pathway: by sequence model
Step 3 of 7: 3-dehydroquinate dehydratase, gene aroD (LMOf2365_0521), UniProt Q723F8, EC 4.2.1.10
  3-dehydroquinate = 3-dehydroshikimate + H2O [RHEA:21096]
  Evidence for the pathway: by sequence model
Step 4 of 7: Shikimate dehydrogenase (NADP(+)), gene aroE (LMOf2365_0520), UniProt Q723F9, EC 1.1.1.25
  shikimate + NADP(+) = 3-dehydroshikimate + NADPH + H(+) [RHEA:17737]
  Function: Involved in the biosynthesis of the chorismate, which leads to the biosynthesis of aromatic amino acids. Catalyzes the reversible NADPH linked reduction of 3-dehydroshikimate (DHSA) to yield shikimate (SA).
  Evidence for the pathway: by sequence model
Step 6 of 7: 3-phosphoshikimate 1-carboxyvinyltransferase, gene aroA (LMOf2365_1952), UniProt Q71Y92, EC 2.5.1.19
  3-phosphoshikimate + phosphoenolpyruvate => 5-O-(1-carboxyvinyl)-3-phosphoshikimate + phosphate [RHEA:21256]
  Location: Cytoplasm
  Evidence for the pathway: by sequence model
Step 7 of 7: Chorismate synthase, gene aroC (LMOf2365_1957), UniProt Q71Y87, EC 4.2.3.5
  5-O-(1-carboxyvinyl)-3-phosphoshikimate = chorismate + phosphate [RHEA:21020]
  Cofactors: FMNH2
  Evidence for the pathway: by sequence model

Pathway: chorismate biosynthesis (metabolic intermediate biosynthesis) in Listeria monocytogenes serotype 4b (strain F2365).
